MNXR162272: Hydrogen peroxide reductase(plasmoredoxin)

Reaction: Plasmoredoxin,oxidized + 2 H2O = Plasmoredoxin,reduced + H2O2
Not balanced or not checked.
Compounds:
- Plasmoredoxin,oxidized (MNXM1094006; biggM:plrxox)
- H2O (WATER; mnx:WATER), H2O, charge 0, SMILES [H]O[H]
- Plasmoredoxin,reduced (MNXM1094007; biggM:plrxrd)
- H2O2 (MNXM732620; chebi:16240), H2O2, charge 0, SMILES [H]OO[H]

The same reaction in each source database:
- BiGG PLRX (Hydrogen peroxide reductase(plasmoredoxin)): 2 H2O H2O + Plasmoredoxin,oxidized = Hydrogen peroxide + Plasmoredoxin,reduced
